Reaction: PMF [side 1] + 2'-deoxyadenosine [side 1] = PMF [side 2] + 2'-deoxyadenosine [side 2]
Mass and charge balanced. Transport between compartments.

The same reaction in each source database:
- BiGG: Deoxyadenosine [cytosol] + H+ [cytosol] = Deoxyadenosine [extracellular] + H+ [extracellular]
- BiGG: Deoxyadenosine [cytosol] + H+ [cytosol] = Deoxyadenosine [periplasm] + H+ [periplasm]
- MetaCyc: H+ [outside] + 2'-deoxyadenosine [outside] => H+ [inside] + 2'-deoxyadenosine [inside]
- Rhea: 2'-deoxyadenosine(in) + H(+)(in) = 2'-deoxyadenosine(out) + H(+)(out)
- ModelSEED: H+ [outside] + Deoxyadenosine [outside] = H+ [inside] + Deoxyadenosine [inside]
- VMH: h [extracellular] + 2-deoxyadenosine [extracellular] => h [cytosol] + 2-deoxyadenosine [cytosol]
- VMH: h [periplasm] + 2-deoxyadenosine [periplasm] => h [cytosol] + 2-deoxyadenosine [cytosol]

Names: Deoxyadenosine transport in via proton symport; Deoxyadenosine transport in via proton symport (periplasm); deoxyadenosine:proton symport; Transport of deoxyadenosine, extracellular; TRANS-RXN-108C.cp; Transport of deoxyadenosine; U182; deoxyadenosine transport in via proton symport; deoxyadenosinetransportinviaprotonsymport

Source identifiers: BiGG DADNt2, BiGG DADNt2pp, MetaCyc TRANS-RXN-108C, Rhea 29979, ModelSEED rxn05317, ModelSEED rxn08292, VMH DADNt2, VMH DADNt2r, VMH DADNt2rpp
MetaNetX MNXR97080
